Curated chemical-gene interactions, Comparative Toxicogenomics Database
Organism: Homo sapiens

Interactions in context:
- the compound binds to and results in decreased activity of SMYD2 protein (PMID 25825497)

Effects on cell and tissue processes:
- the compound results in decreased cell population proliferation, in MCF-7 Cells (PMID 25825497)
- the compound results in decreased cell population proliferation, in Breast, Cell Line, Tumor (PMID 25825497)
- the compound results in decreased cell population proliferation, in Esophagus, Cell Line, Tumor (PMID 25825497)
- the compound results in decreased cellular metabolic process, in Brain, Cell Line, Tumor (PMID 38172189)
- the compound results in decreased cellular metabolic process, in Brain, Cell Line, Tumor, Spheroids, Cellular (PMID 38172189)

Compound: LLY-507 (MeSH C000600304)
